Reaction: GDP + H(+) + alpha-D-Man-(1->4)-alpha-L-Rha-(1->3)-alpha-D-Gal-di-trans,octa-cis-undecaprenyl diphosphate = GDP-alpha-D-mannose + alpha-L-rhamnosyl-(1->3)-alpha-D-galactosyl-1-diphospho-di-trans,octa-cis-undecaprenol
Mass and charge balanced.
Compounds:
- GDP (MNXM1103285; chebi:58189), C10H12N5O11P2, charge -3, SMILES NC1=NC2=C(N=CN2[C@@H]2O[C@H](COP(=O)([O-])OP(=O)([O-])[O-])[C@@H](O)[C@H]2O)C(=O)N1
- H(+) (MNXM1; mnx:PROTON), H, charge 1, SMILES [H+]
- alpha-D-Man-(1->4)-alpha-L-Rha-(1->3)-alpha-D-Gal-di-trans,octa-cis-undecaprenyl diphosphate (MNXM738325; chebi:157670), C73H120O21P2, charge -2, SMILES CC(C)=CCC/C(C)=C/CC/C(C)=C/CC/C(C)=C\CC/C(C)=C\CC/C(C)=C\CC/C(C)=C\CC/C(C)=C\CC/C(C)=C\CC/C(C)=C\CC/C(C)=C\COP(=O)([O-])OP(=O)([O-])O[C@H]1O[C@H](CO)[C@H](O)[C@H](O[C@@H]2O[C@@H](C)[C@H](O[C@H]3O[C@H](CO)[C@@H](O)[C@H](O)[C@@H]3O)[C@@H](O)[C@H]2O)[C@H]1O
- GDP-alpha-D-mannose (MNXM1104188; chebi:57527), C16H23N5O16P2, charge -2, SMILES NC1=NC2=C(N=CN2[C@@H]2O[C@H](COP(=O)([O-])OP(=O)([O-])O[C@H]3O[C@H](CO)[C@@H](O)[C@H](O)[C@@H]3O)[C@@H](O)[C@H]2O)C(=O)N1
- alpha-L-rhamnosyl-(1->3)-alpha-D-galactosyl-1-diphospho-di-trans,octa-cis-undecaprenol (MNXM7059; chebi:167467), C67H110O16P2, charge -2, SMILES CC(C)=CCC/C(C)=C/CC/C(C)=C/CC/C(C)=C\CC/C(C)=C\CC/C(C)=C\CC/C(C)=C\CC/C(C)=C\CC/C(C)=C\CC/C(C)=C\CC/C(C)=C\COP(=O)([O-])OP(=O)([O-])O[C@H]1O[C@H](CO)[C@H](O)[C@H](O[C@@H]2O[C@@H](C)[C@H](O)[C@@H](O)[C@H]2O)[C@H]1O

The same reaction in each source database:
- KEGG: alpha-L-Rhamnosyl-(1->3)-alpha-D-galactosyl-diphosphoundecaprenol + GDP-mannose <=> alpha-D-Mannosyl-(1->4)-alpha-L-rhamnosyl-(1->3)-alpha-D-galactosyl-diphosphoundecaprenol + GDP
- MetaCyc: GDP-alpha-D-mannose + alpha-L-Rha-(1->3)-alpha-D-Gal-PP-Und => alpha-D-Man--(1->4)-alpha-L-Rha-(1->3)-alpha-D-Gal-PP-Und + GDP + H+
- Rhea: alpha-L-rhamnosyl-(1->3)-alpha-D-galactosyl-1-diphospho-di-trans,octa-cis-undecaprenol + GDP-alpha-D-mannose = alpha-D-Man-(1->4)-alpha-L-Rha-(1->3)-alpha-D-Gal-di-trans,octa-cis-undecaprenyl diphosphate + GDP + H(+)
- ModelSEED: GDP-mannose + alpha-L-Rhamnosyl-(1->3)-alpha-D-galactosyl-diphosphoundecaprenol = GDP + D-Mannosyl-L-rhamnosyl-D-galactose-1-diphospholipid

Names: GDP-D-mannose:alpha-L-rhamnosyl-(1->3)-alpha-D-galactosyl-diphosphoundecaprenol D-mannosyltransferase; R08858; GDP-mannose:alpha-L-Rha-(1->3)-alpha-D-Gal-PP-Und alpha-1,4-mannosyltransferase
EC numbers: 2.4.1.-; 2.4.1.378 (GDP-mannose:alpha-L-Rha-(1->3)-alpha-D-Gal-PP-Und alpha-1,4-mannosyltransferase)
Source identifiers: KEGG R08858, MetaCyc RXN-21843, Rhea 66956, ModelSEED rxn13955
MetaNetX MNXR150445
